MCM7 (minichromosome maintenance complex component 7)
Signalling relations curated in SPIKE. Organism: Homo sapiens.

Member of: MCM2-7 (complex); Mcm2-7 complex (complex); MCM (complex)
Upstream: ATM regulates (effect not stated) MCM7 by phosphorylation [Matsuoka 2007, PMID 17525332]
Upstream: MYCN activates (+) MCM7 by transcription regulation [Koppen 2007, PMID 17826980]
Upstream: E2F2 activates (+) MCM7 by transcription regulation. Generated from Curie catalysis cre1036 and reaction () [Calzone 2008, PMID 18319725]
Upstream: E2F4 activates (+) MCM7 by transcription regulation. Generated from Curie catalysis cre1133 and reaction (re1133) [Calzone 2008, PMID 18319725]
Upstream: E2F1 activates (+) MCM7 by transcription regulation. Generated from Curie catalysis cre960 and reaction () [Calzone 2008, PMID 18319725]
Upstream: E2F3 activates (+) MCM7 by transcription regulation. Generated from Curie catalysis cre1070 and reaction (re1070) [Calzone 2008, PMID 18319725]
Upstream: ATR regulates (effect not stated) MCM7 by phosphorylation. QIN [Mu 2007, PMID 17478428]
Interacts with: HLA-B (Y2H) [PMID 17145710, 17353931]; NFKBIA (Y2H) [PMID 14743216, 17145710]; ORC4 (IP) [PMID 15232106, 16189514]; ORC1 (IP) [PMID 16189514]; ORC2 (IP) [PMID 16189514]; FHL2 (IP) [PMID 10649446, 16713569]; MNAT1 (IP) [PMID 16189514]; MCC (Y2H) [PMID 17145710]; MYC (IP) [PMID 17353931]; TRAF6 (Y2H) [PMID 17145710, 17353931]; CDC45 (IP) [PMID 16189514]; MBIP (IP) [PMID 16189514]; VHL (Y2H) [PMID 17145710]; PINX1 (IP) [PMID 17353931]; GIPC1 (Y2H) [PMID 17145710, 17353931]; SMC1A (Y2H) [PMID 16438930, 17145710]; MCM5 (IP) [PMID 15232106, 16189514]; ORC3 (Y2H) [PMID 15232106, 17145710]; ORC6 (Y2H) [PMID 15232106, 17145710]; PLK1 (Y2H) [PMID 15654075, 17145710]; CCNH (IP) [PMID 16189514]; DDX56 (Y2H) [PMID 17310990]; PTP4A3 (Y2H) [PMID 17145710, 17353931]; TREX1 (IP) [PMID 16189514]; NELFCD (IP) [PMID 17353931]
Interacts with: PELO (Y2H) [PMID 17145710, 17353931]; UBE3A (IP) [PMID 16713569]; NEK6 (Y2H) [PMID 17145710, 17353931]; MCM4 (Y2H) [PMID 15232106, 17145710]; CNOT8 (IP) [PMID 17353931]; MCM2 (IP) [PMID 15232106, 16189514]; MCM6 (Y2H) [PMID 17145710]; RPS27A (IP) [PMID 17310990]; RB1 (IP) [PMID 9705868, 16189514]; GABARAPL2 (Y2H) [PMID 17145710, 17353931]; RBL1 (IP) [PMID 16189514]; MCM3 (IP) [PMID 16189514]; PRKAB1 (Y2H) [PMID 17145710, 17353931]; IKBKG (Y2H) [PMID 14743216, 17145710]; MCM10 (IP) [PMID 15232106, 16189514]; RBM8A (IP) [PMID 16189514]; BRF2 (Y2H) [PMID 17145710, 17353931]; GSTK1 (Y2H) [PMID 17145710, 17353931]; DBF4 (IP) [PMID 16189514]; SSRP1 (IP) [PMID 16902406]; ATR-ATRIP (IP) [PMID 15210935]